# Methylated-DNA--protein-cysteine methyltransferase (gene MGMT, UniProt P16455, HMDBP02029, locus 10q26); also called 6-O-methylguanine-DNA methyltransferase, MGMT, O-6-methylguanine-DNA-alkyltransferase

Organism: Homo sapiens
EC: 2.1.1.63
Location: Nucleus
General function: Involved in methylated-DNA-[protein]-cysteine S-methyltransferase activity
Specific function: Involved in the cellular defense against the biological effects of O6-methylguanine (O6-MeG) in DNA. Repairs alkylated guanine in DNA by stoichiometrically transferring the alkyl group at the O-6 position to a cysteine residue in the enzyme. This is a suicide reaction:the enzyme is irreversibly inactivated
Domains: DNA_binding_1 (PF01035), Methyltransf_1N (PF02870)

## Associated metabolites
L-Cysteine (PMID 16950796); Methylcysteine (PMID 17139284, 17016423)

## Gene Ontology
Function: methylated-dna-[protein]-cysteine s-methyltransferase activity; s-methyltransferase activity; catalytic activity; methyltransferase activity; transferase activity, transferring one-carbon groups; transferase activity
Process: metabolic process; dna repair; cellular macromolecule metabolic process; macromolecule metabolic process; dna metabolic process

## References
PMID 15489334, PMID 15302935, PMID 18187866, PMID 15164054, PMID 2405387, PMID 2188979, PMID 2394694, PMID 2359121, PMID 1985934, PMID 8202360, PMID 7954470, PMID 7766621, PMID 7614699, PMID 10747039, PMID 10606635, PMID 15964013